# NADP+ (part 2 of 4)
KEGG compound C00006

Reactions
  Ethyl (S)-3-hydroxyhexanoate + NADP+ <=> Ethyl 3-oxohexanoate + NADPH + H+ (R04106, EC 1.1.1.280)
  L-Glutamyl-tRNA(Glu) + NADPH + H+ <=> (S)-4-Amino-5-oxopentanoate + tRNA(Glu) + NADP+ (R04109, EC 1.2.1.70)
  3-Hydroxybenzyl alcohol + NADP+ <=> 3-Hydroxybenzaldehyde + NADPH + H+ (R04136, EC 1.1.1.97)
  (S)-3-(Imidazol-5-yl)lactate + NADP+ <=> Imidazol-5-yl-pyruvate + NADPH + H+ (R04186, EC 1.1.1.111)
  2,3,4,5-Tetrahydrodipicolinate + NADP+ + H2O <=> (2S,4S)-4-Hydroxy-2,3,4,5-tetrahydrodipicolinate + NADPH + H+ (R04199, EC 1.17.1.8)
  (2R,4S)-2,4-Diaminopentanoate + NADP+ + H2O <=> 2-Amino-4-oxopentanoic acid + NADPH + Ammonia + H+ (R04201, EC 1.4.1.12)
  4-Nitroquinoline N-oxide + 2 NADPH + 2 H+ <=> 4-Hydroxyaminoquinoline N-oxide + 2 NADP+ + H2O (R04229, EC 1.7.1.9)
  Leukotriene E4 + Oxygen + NADPH + H+ <=> 20-Hydroxyleukotriene E4 + NADP+ + H2O (R04256, EC 1.14.13.34)
  7alpha-Hydroxycholesterol + NADP+ <=> 7alpha-Hydroxycholest-4-en-3-one + NADPH + H+ (R04264, EC 1.1.1.181)
  CDP-3,6-dideoxy-D-glucose + NADP+ <=> CDP-4-dehydro-3,6-dideoxy-D-glucose + NADPH + H+ (R04265, EC 1.1.1.342)
  2-Hydroxy-2-hydropyrone-4,6-dicarboxylate + NADP+ <=> 2-Pyrone-4,6-dicarboxylate + NADPH + H+ (R04279, EC 1.1.1.312)
  6-Lactoyl-5,6,7,8-tetrahydropterin + NADP+ <=> 6-Pyruvoyltetrahydropterin + NADPH + H+ (R04285, EC 1.1.1.184, 1.1.1.21)
  para-(Dimethylamino)azobenzene + NADP+ + H2O <=> 4-(Dimethylamino)phenylazoxybenzene + NADPH + H+ (R04303, EC 1.7.1.11)
  Etiocholanolone + NADP+ <=> 5beta-Androstane-3,17-dione + NADPH + H+ (R04310, EC 1.1.1.50)
  trans-2,3-Dehydroacyl-CoA + NADP+ <=> (2E,4E)-2,4-Dienoyl-CoA + NADPH + H+ (R04319, EC 1.3.1.34)
  Lathosterol + CO2 + 4 H2O + 3 NADP+ <=> Methostenol + 3 Oxygen + 3 NADPH + 3 H+ (R04328, EC 1.1.1.170, 1.1.1.270)
  Thiomorpholine 3-carboxylate + NADP+ <=> 3,4-Dehydrothiomorpholine-3-carboxylate + NADPH + H+ (R04340, EC 1.5.1.25)
  5alpha-Androstan-3beta,17beta-diol + NADP+ <=> Dihydrotestosterone + NADPH + H+ (R04344, EC 1.1.1.210)
  1-Alkyl-sn-glycero-3-phosphate + NADP+ <=> O-Alkylglycerone phosphate + NADPH + H+ (R04360, EC 1.1.1.101)
  Benzyl (2R,3S)-2-methyl-3-hydroxybutanoate + NADP+ <=> Benzyl 2-methyl-3-oxobutanoate + NADPH + H+ (R04370, EC 1.1.1.217)
  Diethyl (2R,3R)-2-methyl-3-hydroxysuccinate + NADP+ <=> Diethyl 2-methyl-3-oxosuccinate + NADPH + H+ (R04387, EC 1.1.1.229)
  alpha-Aminoadipoyl-S-acyl enzyme + NADPH + H+ <=> L-2-Aminoadipate 6-semialdehyde + Holo-Lys2 + NADP+ (R04390, EC 1.2.1.95)
  2-Hydroxy-5-carboxymethylmuconate semialdehyde + NADP+ + H2O <=> 5-Carboxymethyl-2-hydroxymuconate + NADPH + H+ (R04419, EC 1.1.1.312)
  Butyryl-[acp] + NADP+ <=> But-2-enoyl-[acyl-carrier protein] + NADPH + H+ (R04430, EC 1.3.1.10, 1.3.1.104)
  (R)-2,3-Dihydroxy-3-methylbutanoate + NADP+ <=> (S)-2-Acetolactate + NADPH + H+ (R04439, EC 1.1.1.383, 1.1.1.86)
  (R)-2,3-Dihydroxy-3-methylbutanoate + NADP+ <=> 3-Hydroxy-3-methyl-2-oxobutanoic acid + NADPH + H+ (R04440, EC 1.1.1.86)
  L-1-Pyrroline-3-hydroxy-5-carboxylate + NADP+ + 2 H2O <=> L-erythro-4-Hydroxyglutamate + NADPH + H+ (R04445, EC 1.2.1.88)
  4-Carboxy-2-hydroxymuconate semialdehyde + NADP+ + H2O <=> (1E,3E)-4-Hydroxybuta-1,3-diene-1,2,4-tricarboxylate + NADPH + H+ (R04453)
  (15S)-15-Hydroxy-5,8,11-cis-13-trans-eicosatetraenoate + NADP+ <=> 15-OxoETE + NADPH + H+ (R04518, EC 1.1.1.232)
  1-Methyl-4-phenyl-1,2,3,6-tetrahydropyridine + NADPH + H+ + Oxygen <=> 1-Methyl-4-phenyl-1,2,3,6-tetrahydropyridine N-oxide + NADP+ + H2O (R04523, EC 1.14.13.8)
  (3R)-3-Hydroxybutanoyl-[acyl-carrier protein] + NADP+ <=> Acetoacetyl-[acp] + NADPH + H+ (R04533, EC 1.1.1.100, 2.3.1.85)
  (3R)-3-Hydroxydecanoyl-[acyl-carrier protein] + NADP+ <=> 3-Oxodecanoyl-[acp] + NADPH (R04534, EC 1.1.1.100, 2.3.1.85)
  (3R)-3-Hydroxyoctanoyl-[acyl-carrier protein] + NADP+ <=> 3-Oxooctanoyl-[acp] + NADPH + H+ (R04536, EC 1.1.1.100, 2.3.1.85)
  (3R)-3-Hydroxypalmitoyl-[acyl-carrier protein] + NADP+ <=> 3-Oxohexadecanoyl-[acp] + NADPH + H+ (R04543, EC 1.1.1.100, 2.3.1.85)
  Alprostadil + NADP+ <=> (13E)-11alpha-Hydroxy-9,15-dioxoprost-13-enoate + NADPH + H+ (R04552, EC 1.1.1.197)
  (5Z)-11alpha-Hydroxy-9,15-dioxoprostanoate + NADP+ <=> (5Z,13E)-11alpha-Hydroxy-9,15-dioxoprost-5,13-dienoate + NADPH + H+ (R04557, EC 1.3.1.48)
  (3R)-3-Hydroxytetradecanoyl-[acyl-carrier protein] + NADP+ <=> 3-Oxotetradecanoyl-[acp] + NADPH + H+ (R04566, EC 1.1.1.100, 2.3.1.85)
  3-Hydroxy-4-hydroxymethyl-2-methylpyridine-5-carboxylate + Oxygen + NADPH + H+ <=> 2-(Hydroxymethyl)-3-(acetamidomethylene)succinate + NADP+ (R04570, EC 1.14.13.241)
  Stizolobate + NADPH + H+ <=> 4-(L-Alanin-3-yl)-2-hydroxy-cis,cis-muconate 6-semialdehyde + NADP+ (R04599, EC 1.13.11.29)
  Stizolobinate + NADPH + H+ <=> 5-(L-Alanin-3-yl)-2-hydroxy-cis,cis-muconate 6-semialdehyde + NADP+ (R04601, EC 1.13.11.30)
  (+/-)-5-[(tert-Butylamino)-2'-hydroxypropoxy]-1,2,3,4-tetrahydro-1-naphthol + NADP+ <=> (+/-)-5-[(tert-Butylamino)-2'-hydroxypropoxy]-3,4-dihydro-1(2H)-naphthalenone + NADPH + H+ (R04623, EC 1.1.1.160)
  24,25-Dihydrolanosterol + NADPH <=> 4alpha-Methylcholesta-8-en-3beta-ol + NADP+ (R04670)
  Estriol + NADP+ <=> 16alpha-Hydroxyestrone + NADPH + H+ (R04682, EC 1.1.1.62)
  (2R,5S)-2,5-Diaminohexanoate + H2O + NADP+ <=> 2-Amino-5-oxohexanoate + Ammonia + NADPH + H+ (R04688, EC 1.4.1.12)
  (R)-Reticuline + NADP+ <=> 1,2-Dehydroreticuline + NADPH (R04695, EC 1.5.1.27)
  Salutaridinol + NADP+ <=> Salutaridine + NADPH + H+ (R04697, EC 1.1.1.248)
  Dodecanoyl-[acyl-carrier protein] + NADP+ <=> trans-Dodec-2-enoyl-[acp] + NADPH + H+ (R04725, EC 1.3.1.10, 1.3.1.104)
  Decanoyl-CoA + NADP+ <=> trans-Dec-2-enoyl-CoA + NADPH + H+ (R04753, EC 1.3.1.38, 1.3.1.8)
  11beta-Hydroxyandrost-4-ene-3,17-dione + NADP+ <=> Adrenosterone + NADPH + H+ (R04758, EC 1.1.1.146)
  5-Cholestene + Oxygen + NADPH + H+ <=> 5,6beta-Epoxy-5beta-cholestane + NADP+ + H2O (R04789, EC 1.14.13.-)
  5-Cholestene + NADPH + Oxygen + H+ <=> 5,6alpha-Epoxy-5alpha-cholestane + NADP+ + H2O (R04790, EC 1.14.13.-)
  7alpha-Hydroxy-5beta-cholestan-3-one + NADP+ <=> 7alpha-Hydroxycholest-4-en-3-one + NADPH + H+ (R04817, EC 1.3.1.3)
  3alpha,7alpha-Dihydroxy-5beta-cholestane + NADP+ <=> 7alpha-Hydroxy-5beta-cholestan-3-one + NADPH + H+ (R04819, EC 1.1.1.50)
  7alpha,12alpha-Dihydroxy-5beta-cholestan-3-one + NADP+ <=> 4-Cholesten-7alpha,12alpha-diol-3-one + NADPH + H+ (R04823, EC 1.3.1.3)
  3alpha,7alpha,12alpha-Trihydroxy-5beta-cholestane + NADP+ <=> 7alpha,12alpha-Dihydroxy-5beta-cholestan-3-one + NADPH + H+ (R04825, EC 1.1.1.50)
  Tetrahydrocortisone + NADP+ <=> 17alpha,21-Dihydroxy-5beta-pregnane-3,11,20-trione + NADPH + H+ (R04830, EC 1.1.1.50)
  Urocortisol + NADP+ <=> Dihydrocortisol + NADPH + H+ (R04833, EC 1.1.1.50)
  3alpha,11beta,21-Trihydroxy-20-oxo-5beta-pregnan-18-al + NADP+ <=> 11beta,21-Dihydroxy-3,20-oxo-5beta-pregnan-18-al + NADPH + H+ (R04836, EC 1.1.1.50)
  Tetrahydrocorticosterone + NADP+ <=> 11beta,21-Dihydroxy-5beta-pregnane-3,20-dione + NADPH + H+ (R04838, EC 1.1.1.50)
  Tetrahydrocorticosterone + NADP+ <=> 3alpha,21-Dihydroxy-5beta-pregnane-11,20-dione + NADPH + H+ (R04840, EC 1.1.1.146)
  3alpha,21-Dihydroxy-5beta-pregnane-11,20-dione + NADP+ <=> 21-Hydroxy-5beta-pregnane-3,11,20-trione + NADPH + H+ (R04843, EC 1.1.1.50)
  Pregnanolone + NADP+ <=> 5beta-Pregnane-3,20-dione + NADPH + H+ (R04846, EC 1.1.1.50)
  3,4-Dihydroxymandelaldehyde + NADP+ + H2O <=> 3,4-Dihydroxymandelate + NADPH + H+ (R04883, EC 1.2.1.5)
  3-Methoxy-4-hydroxyphenylacetaldehyde + NADP+ + H2O <=> Homovanillate + NADPH + H+ (R04889, EC 1.2.1.5)
  3-Methoxy-4-hydroxyphenylglycolaldehyde + NADP+ + H2O <=> 3-Methoxy-4-hydroxymandelate + NADPH + H+ (R04892, EC 1.2.1.5)
  Luteoforol + NADP+ <=> Eriodictyol + NADPH + H+ (R04901, EC 1.1.1.234)
  5-(3'-Carboxy-3'-oxopropenyl)-4,6-dihydroxypicolinate + NADPH + H+ <=> 5-(3'-Carboxy-3'-oxopropyl)-4,6-dihydroxypicolinate + NADP+ (R04910, EC 1.3.1.-)
  5-(2'-Formylethyl)-4,6-dihydroxypicolinate + NADP+ + H2O <=> 5-(2'-Carboxyethyl)-4,6-dihydroxypicolinate + NADPH + H+ (R04917, EC 1.2.1.-)
  3-Hydroxypropionyl-CoA + NADP+ <=> 3-Oxopropionyl-CoA + NADPH + H+ (R04919, EC 1.1.1.-)
  3'-Phosphoadenylyl selenate + NADPH <=> Adenosine 3',5'-bisphosphate + Selenite + NADP+ + H+ (R04940)
  (3R)-3-Hydroxyhexanoyl-[acyl-carrier protein] + NADP+ <=> 3-Oxohexanoyl-[acp] + NADPH + H+ (R04953, EC 1.1.1.100, 2.3.1.85)
  Hexanoyl-[acp] + NADP+ <=> trans-Hex-2-enoyl-[acp] + NADPH + H+ (R04956, EC 1.3.1.10, 1.3.1.104)
  Octanoyl-[acp] + NADP+ <=> trans-Oct-2-enoyl-[acp] + NADPH + H+ (R04959, EC 1.3.1.10, 1.3.1.104)
  Decanoyl-[acp] + NADP+ <=> trans-Dec-2-enoyl-[acp] + NADPH + H+ (R04962, EC 1.3.1.10, 1.3.1.104)
  (3R)-3-Hydroxydodecanoyl-[acyl-carrier protein] + NADP+ <=> 3-Oxododecanoyl-[acp] + NADPH + H+ (R04964, EC 1.1.1.100, 2.3.1.85)
  Tetradecanoyl-[acp] + NADP+ <=> trans-Tetradec-2-enoyl-[acp] + NADPH + H+ (R04967, EC 1.3.1.10, 1.3.1.104)
  Hexadecanoyl-[acp] + NADP+ <=> trans-Hexadec-2-enoyl-[acp] + NADPH + H+ (R04970, EC 1.3.1.10, 1.3.1.104)
  2-Hexaprenylphenol + Oxygen + NADPH <=> 2-Hexaprenyl-6-hydroxyphenol + NADP+ + H2O (R04980, EC 1.14.13.-)
  2-Octaprenylphenol + Oxygen + NADPH + H+ <=> 2-Octaprenyl-6-hydroxyphenol + NADP+ + H2O (R04987, EC 1.14.13.240)
  Leucodelphinidin + NADP+ <=> Dihydromyricetin + NADPH + H+ (R05038, EC 1.1.1.219)
  (R)-2,3-Dihydroxy-3-methylpentanoate + NADP+ <=> (R)-3-Hydroxy-3-methyl-2-oxopentanoate + NADPH + H+ (R05068, EC 1.1.1.86)
  Adipate semialdehyde + NADP+ + H2O <=> Adipate + NADPH + H+ (R05099, EC 1.2.1.4, 1.2.1.63)
  Cytochrome P-450 oxidized form + NADPH <=> Cytochrome P-450 reduced form + NADP+ + H+ (R05102, EC 1.6.2.4)
  Codeine + NADP+ <=> Codeinone + NADPH + H+ (R05124, EC 1.1.1.247)
  Precorrin 6Y + NADP+ <=> Precorrin 6X + NADPH + H+ (R05150, EC 1.3.1.54)
  2 S-Adenosyl-L-methionine + 2 [Methionine synthase]-cob(II)alamin + NADPH + H+ <=> 2 [Methionine synthase]-methylcob(III)alamin + 2 S-Adenosyl-L-homocysteine + NADP+ (R05182, EC 1.16.1.8)
  Acetyl-CoA + n Malonyl-CoA + 2n NADPH + 2n H+ <=> Long-chain fatty acid + n CO2 + 2n NADP+ + (n+1) CoA + n H2O (R05188, EC 2.3.1.85)
  Acyl-CoA + n Methylmalonyl-CoA + 2n NADPH + 2n H+ + Acyl-carrier protein <=> Multi-methyl-branched acyl-[acp] + (n+1) CoA + n CO2 + 2n NADP+ + n H2O (R05189, EC 2.3.1.111, 2.3.1.252)
  Acetyl-CoA + n Malonyl-CoA + 2n NADPH + 4n H+ <=> Long-chain acyl-CoA + n CoA + n CO2 + 2n NADP+ + n H2O (R05190, EC 2.3.1.86)
  6-Hydroxyhexanoic acid + NADP+ <=> Adipate semialdehyde + NADPH + H+ (R05231, EC 1.1.1.2)
  p-Benzoquinone + NADPH + H+ <=> Hydroquinone + NADP+ (R05244, EC 1.6.5.6)
  Resorcinol + Oxygen + NADPH + H+ <=> Benzene-1,2,4-triol + NADP+ + H2O (R05249, EC 1.14.13.219)
  1,2,3-Trihydroxybenzene + NADP+ + H2O <=> Resorcinol + Oxygen + NADPH + H+ (R05250)
  p-Benzoquinone + Nitrite + NADP+ + H2O <=> 4-Nitrophenol + Oxygen + NADPH + H+ (R05258, EC 1.14.13.167)
  4-Chlorobiphenyl + Oxygen + NADPH + H+ <=> cis-2,3-Dihydro-2,3-dihydroxy-4'-chlorobiphenyl + NADP+ (R05262, EC 1.14.12.18)
  Biphenyl + Oxygen + NADPH + H+ <=> cis-2,3-Dihydro-2,3-dihydroxybiphenyl + NADP+ (R05264, EC 1.14.12.18)
  4-Chlorobenzoyl-CoA + Hydrochloric acid + NADP+ <=> 2,4-Dichlorobenzoyl-CoA + NADPH + H+ (R05276, EC 1.21.1.2)
  p-Tolualdehyde + NADP+ + H2O <=> Toluate + NADPH + H+ (R05289, EC 1.2.1.28, 1.2.1.7)
  Toluate + Oxygen + NADPH + H+ <=> cis-1,2-Dihydroxy-4-methylcyclohexa-3,5-diene-1-carboxylate + NADP+ (R05291, EC 1.14.12.-)
  cis-1,2-Dihydroxy-4-methylcyclohexa-3,5-diene-1-carboxylate + NADP+ <=> 4-Methylcatechol + CO2 + NADPH + H+ (R05293, EC 1.3.1.67)
  Dihydrophloroglucinol + NADP+ <=> Phloroglucinol + NADPH + H+ (R05308, EC 1.3.1.57)
  Fluoren-9-ol + NADP+ <=> Fluoren-9-one + NADPH + H+ (R05350, EC 1.1.1.256)
  cis-2,3-Dihydrodiol 1,1,1-trichloro-2,2-bis(4'-chlorophenyl)ethane + NADP+ <=> 2,3-Dihydroxy-1,1,1-trichloro-2,2-bis(4'-chlorophenyl)ethane + NADPH + H+ (R05396, EC 1.3.1.-)
  Nitrosobenzene + NADPH + H+ <=> Hydroxylaminobenzene + NADP+ (R05400, EC 1.7.1.16)
  Nitrobenzene + NADPH + H+ <=> Nitrosobenzene + NADP+ + H2O (R05401, EC 1.7.1.16)
  2 Indanone + Oxygen + 2 NADPH + 2 H+ <=> 2 Dihydrocoumarin + 2 NADP+ (R05432, EC 1.14.12.-)
  2 Indanone + Oxygen + 2 NADPH + 2 H+ <=> 2 3-Hydroxy-1-indanone + 2 NADP+ (R05433, EC 1.14.12.-)
  Fluoren-9-one + Oxygen + 2 NADPH <=> 3,4-Dihydroxy-3,4-dihydro-9-fluorenone + 2 NADP+ (R05436, EC 1.14.12.-)
  2 2-Indanone + Oxygen + 2 NADPH + 2 H+ <=> 2 3-Isochromanone + 2 NADP+ (R05438, EC 1.14.12.-)
  4-Chlorophenol + Oxygen + NADPH + H+ <=> 4-Chlorocatechol + NADP+ + H2O (R05441, EC 1.14.13.20)
  4-Hydroxy-6-methylpretetramide + NADPH + Oxygen + H+ <=> 4-Keto-anhydrotetracycline + NADP+ + H2O (R05462, EC 1.14.13.233)
  6-Methylpretetramide + NADPH + Oxygen + H+ <=> 4-Hydroxy-6-methylpretetramide + NADP+ + H2O (R05463, EC 1.14.13.232)
  Clavulanate-9-aldehyde + NADPH + H+ <=> Clavulanic acid + NADP+ (R05471)
  Erythromycin B + NADPH + H+ + Oxygen <=> Erythromycin + NADP+ + H2O (R05521, EC 1.14.13.154)
  Erythromycin D + NADPH + H+ + Oxygen <=> Erythromycin C + NADP+ + H2O (R05522, EC 1.14.13.154)
  dTDP-3,4-dioxo-2,6-dideoxy-D-glucose + NADPH + H+ <=> dTDP-4-oxo-2,6-dideoxy-D-glucose + NADP+ (R05526, EC 1.1.1.384)
  3-Hydroxybutanoyl-CoA + NADP+ <=> Acetoacetyl-CoA + NADPH + H+ (R05576, EC 1.1.1.157)
  Benzoate + NADPH + H+ + Oxygen <=> (1R,6S)-1,6-Dihydroxycyclohexa-2,4-diene-1-carboxylate + NADP+ (R05622, EC 1.14.12.10)
  Trimethylamine + NADPH + H+ + Oxygen <=> Trimethylamine N-oxide + NADP+ + H2O (R05623, EC 1.14.13.148)
  14-Demethyllanosterol + NADP+ <=> 4,4-Dimethyl-5alpha-cholesta-8,14,24-trien-3beta-ol + NADPH + H+ (R05639, EC 1.3.1.70)
  Ergosterol + NADP+ <=> Ergosta-5,7,22,24(28)-tetraen-3beta-ol + NADPH + H+ (R05641, EC 1.3.1.71)
  2-Methylbenzaldehyde + NADP+ + H2O <=> o-Toluate + NADPH + H+ (R05663, EC 1.2.1.28, 1.2.1.7)
  3-Methylbenzaldehyde + NADP+ + H2O <=> m-Methylbenzoate + NADPH + H+ (R05664, EC 1.2.1.28, 1.2.1.7)
  sn-Glycerol 1-phosphate + NADP+ <=> Glycerone phosphate + NADPH + H+ (R05680, EC 1.1.1.261)
  1,5-Anhydro-D-glucitol + NADP+ <=> 1,5-Anhydro-D-fructose + NADPH + H+ (R05682, EC 1.1.1.263)
  L-Idonate + NADP+ <=> 5-Dehydro-D-gluconate + NADPH + H+ (R05684, EC 1.1.1.264)
  3-Methylbutanol + NADP+ <=> 3-Methylbutanal + NADPH + H+ (R05686, EC 1.1.1.265)
  dTDP-D-fucose + NADP+ <=> dTDP-4-oxo-6-deoxy-D-glucose + NADPH + H+ (R05687, EC 1.1.1.266)
  2-C-Methyl-D-erythritol 4-phosphate + NADP+ <=> 1-Deoxy-D-xylulose 5-phosphate + NADPH + H+ (R05688, EC 1.1.1.267)
  Lophenol + NADP+ <=> 4alpha-Methyl-5alpha-cholest-7-en-3-one + NADPH + H+ (R05691, EC 1.1.1.270)
  GDP-L-fucose + NADP+ <=> GDP-4-dehydro-6-deoxy-D-mannose + NADPH + H+ (R05692, EC 1.1.1.271)
  (S)-3-Sulfolactate + NADP+ <=> 3-Sulfopyruvate + NADPH + H+ (R05694)
  Coniferyl aldehyde + H2O + NADP+ <=> Ferulate + NADPH + H+ (R05701, EC 1.2.1.68)
  Dihydrozeatin + NADP+ <=> Zeatin + NADPH + H+ (R05702, EC 1.3.1.69)
  Lathosterol + NADP+ <=> 5alpha-Cholesta-7,24-dien-3beta-ol + NADPH + H+ (R05703, EC 1.3.1.72)
  Reduced FMN + NADP+ <=> FMN + NADPH + H+ (R05706, EC 1.5.1.38, 1.5.1.39)
  Reduced riboflavin + NADP+ <=> Riboflavin + NADPH + H+ (R05707, EC 1.5.1.30, 1.5.1.41)
  N,N-Dimethyl-1,4-phenylenediamine + Aniline + 2 NADP+ <=> para-(Dimethylamino)azobenzene + 2 NADPH + 2 H+ (R05711, EC 1.7.1.6)
  Coenzyme M + Acetoacetate + NADP+ <=> 2-Oxopropyl-CoM + CO2 + NADPH + H+ (R05713, EC 1.8.1.5)
  CoA + Glutathione + NADP+ <=> CoA-glutathione + NADPH + H+ (R05714, EC 1.8.1.10)
  2 Mycothiol + NADP+ <=> Mycothione + NADPH + H+ (R05716, EC 1.8.1.15)
  2 Nitric oxide + 2 Oxygen + NADPH + H+ <=> 2 Nitrate + NADP+ (R05725, EC 1.14.12.17)
  7-O-Methylluteone + NADPH + H+ + Oxygen <=> Dihydrofurano derivative + NADP+ + H2O (R05741, EC 1.14.99.34)
  2-Keto-D-gluconic acid + NADP+ <=> 2,5-Didehydro-D-gluconate + NADPH + H+ (R05823, EC 1.1.1.274)
  10-Deoxysarpagine + NADP+ <=> Vellosimine + NADPH + H+ (R05827, EC 1.1.1.273)
  Cathenamine + NADPH + H+ <=> Ajmalicine + NADP+ (R05847)
  Cathenamine + NADPH + H+ <=> Tetrahydroalstonine + NADP+ (R05848)
  Tabersonine + NADPH + H+ + Oxygen <=> Lochnericine + NADP+ + H2O (R05866)
  19-epi-Cathenamine + NADPH + H+ <=> 19-epi-Ajmalicine + NADP+ (R05874)
  1,2-Dihydrovomilenine + NADP+ <=> Vomilenine + NADPH + H+ (R05878, EC 1.5.1.32)
  17-O-Acetylnorajmaline + NADP+ <=> 1,2-Dihydrovomilenine + NADPH + H+ (R05879, EC 1.3.1.73)
  L-Serine + NADP+ <=> 2-Aminomalonate semialdehyde + NADPH + H+ (R06126, EC 1.1.1.276)
  3beta-Hydroxy-5beta-pregnane-20-one + NADP+ <=> 5beta-Pregnane-3,20-dione + NADPH + H+ (R06166, EC 1.1.1.277)
  2 trans,trans-Farnesyl diphosphate + NADPH + H+ <=> Squalene + 2 Diphosphate + NADP+ (R06223, EC 2.5.1.21)
  Magnesium protoporphyrin monomethyl ester + NADPH + H+ + Oxygen <=> 13(1)-Hydroxy-magnesium-protoporphyrin IX 13-monomethyl ester + NADP+ + H2O (R06265, EC 1.14.13.81)
  13(1)-Hydroxy-magnesium-protoporphyrin IX 13-monomethyl ester + NADPH + H+ + Oxygen <=> 13(1)-Oxo-magnesium-protoporphyrin IX 13-monomethyl ester + NADP+ + 2 H2O (R06266, EC 1.14.13.81)
  13(1)-Oxo-magnesium-protoporphyrin IX 13-monomethyl ester + NADPH + H+ + Oxygen <=> Divinylprotochlorophyllide + NADP+ + 2 H2O (R06267, EC 1.14.13.81)
  Divinyl chlorophyllide a + NADPH + H+ <=> Chlorophyllide + NADP+ (R06272, EC 1.3.1.75)
  Divinyl chlorophyllide a + NADP+ <=> Divinylprotochlorophyllide + NADPH + H+ (R06286, EC 1.3.1.33)
  2 Mycothiol + NADP+ <=> Mycothione + NADPH + H+ (R06290, EC 1.8.1.15)
  (1R,4R)-Dihydrocarvone + NADPH + Oxygen + H+ <=> (4R,7R)-4-Isopropenyl-7-methyl-2-oxo-oxepanone + NADP+ + H2O (R06386, EC 1.14.13.105)
  (1R,4S)-Iso-dihydrocarvone + NADPH + Oxygen + H+ <=> (4S,7R)-4-Isopropenyl-7-methyl-2-oxo-oxepanone + NADP+ + H2O (R06387, EC 1.14.13.105)
  (1S,4R)-Iso-dihydrocarvone + NADPH + Oxygen + H+ <=> (3S,6R)-6-Isopropenyl-3-methyl-2-oxo-oxepanone + NADP+ + H2O (R06388, EC 1.14.13.105)
  (1S,4S)-Dihydrocarvone + NADPH + Oxygen + H+ <=> (3S,6S)-6-Isopropenyl-3-methyl-2-oxo-oxepanone + NADP+ + H2O (R06389, EC 1.14.13.105)
  (1S,4R)-1-Hydroxy-2-oxolimonene + NADPH + Oxygen + H+ <=> (4R)-7-Hydroxy-4-isopropenyl-7-methyl-2-oxo-oxepanone + NADP+ + H2O (R06400, EC 1.14.13.105)
  (-)-Isopiperitenone + NADPH + H+ <=> (+)-cis-Isopulegone + NADP+ (R06417, EC 1.3.1.82)
  Pulegone + NADPH + H+ <=> (-)-Menthone + NADP+ (R06419, EC 1.3.1.81)
  Pulegone + NADPH + H+ <=> (+)-Isomenthone + NADP+ (R06420, EC 1.3.1.81)
  dTDP-4-oxo-2,6-dideoxy-L-mannose + NADPH + H+ <=> dTDP-L-olivose + NADP+ (R06434)
  dTDP-3-methyl-4-oxo-2,6-dideoxy-L-allose + NADPH + H+ <=> dTDP-L-mycarose + NADP+ (R06436, EC 1.1.1.-)
  5 Methylmalonyl-CoA + 2 Malonyl-CoA + (2S)-Ethylmalonyl-CoA + 7 NADPH + 7 H+ <=> 8 CoA + Tylactone + 8 CO2 + 3 H2O + 7 NADP+ (R06448)
  5-O-beta-D-Mycaminosyltylactone + 2 NADPH + 2 Oxygen + 2 H+ <=> 20-Oxo-5-O-beta-mycaminosyltylactone + 2 NADP+ + 3 H2O (R06449)
  Malonyl-CoA + 6 Methylmalonyl-CoA + 6 NADPH + 6 H+ <=> 8,8a-Deoxyoleandolide + 7 CoA + 7 CO2 + H2O + 6 NADP+ (R06453)
  8,8a-Deoxyoleandolide + 2 NADPH + 2 H+ + 2 Oxygen <=> Oleandolide + 2 NADP+ + 3 H2O (R06454)
  5 (S)-Methylmalonyl-CoA + Malonyl-CoA + 5 NADPH + 5 H+ <=> 10-Deoxymethynolide + 6 CoA + 6 CO2 + 5 NADP+ + 2 H2O (R06458, EC 2.3.1.239)
  6 (S)-Methylmalonyl-CoA + Malonyl-CoA + 5 NADPH + 5 H+ <=> Narbonolide + 7 CoA + 7 CO2 + 5 NADP+ + 2 H2O (R06459, EC 2.3.1.240)
  6,8a-Seco-6,8a-deoxy-5-oxoavermectin ''2a'' aglycone + NADPH + Oxygen <=> 5-Oxoavermectin ''2a'' aglycone + NADP+ + H2O (R06465, EC 1.14.-.-)
  6,8a-Seco-6,8a-deoxy-5-oxoavermectin ''1a'' aglycone + NADPH + Oxygen <=> 5-Oxoavermectin ''1a'' aglycone + NADP+ + H2O (R06467, EC 1.14.-.-)
  6,8a-Seco-6,8a-deoxy-5-oxoavermectin ''2b'' aglycone + NADPH + Oxygen <=> 5-Oxoavermectin ''2b'' aglycone + NADP+ + H2O (R06468, EC 1.14.-.-)
  6,8a-Seco-6,8a-deoxy-5-oxoavermectin ''1b'' aglycone + NADPH + Oxygen <=> 5-Oxoavermectin ''1b'' aglycone + NADP+ + H2O (R06470, EC 1.14.-.-)
  5-Oxoavermectin ''2a'' aglycone + NADPH + H+ <=> Avermectin B2a aglycone + NADP+ (R06472)
  5-Oxoavermectin ''1a'' aglycone + NADPH + H+ <=> Avermectin B1a aglycone + NADP+ (R06473)
  5-Oxoavermectin ''2b'' aglycone + NADPH + H+ <=> Avermectin B2b aglycone + NADP+ (R06474)
  5-Oxoavermectin ''1b'' aglycone + NADPH + H+ <=> Avermectin B1b aglycone + NADP+ (R06475)
  2-Methylbutanoyl-CoA + 5 Methylmalonyl-CoA + 7 Malonyl-CoA + 9 NADPH + 9 H+ <=> 6,8a-Seco-6,8a-deoxy-5-oxoavermectin ''2a'' aglycone + 12 CO2 + 13 CoA + 5 H2O + 9 NADP+ (R06480)
  2-Methylbutanoyl-CoA + 5 Methylmalonyl-CoA + 7 Malonyl-CoA + 9 NADPH + 9 H+ <=> 6,8a-Seco-6,8a-deoxy-5-oxoavermectin ''1a'' aglycone + 12 CO2 + 13 CoA + 6 H2O + 9 NADP+ (R06481)
  2-Methylpropanoyl-CoA + 5 Methylmalonyl-CoA + 7 Malonyl-CoA + 9 NADPH + 9 H+ <=> 6,8a-Seco-6,8a-deoxy-5-oxoavermectin ''2b'' aglycone + 12 CO2 + 13 CoA + 5 H2O + 9 NADP+ (R06482)
  2-Methylpropanoyl-CoA + 5 Methylmalonyl-CoA + 7 Malonyl-CoA + 9 NADPH + 9 H+ <=> 6,8a-Seco-6,8a-deoxy-5-oxoavermectin ''1b'' aglycone + 12 CO2 + 13 CoA + 6 H2O + 9 NADP+ (R06483)
  Leucocyanidin + NADPH + H+ <=> (+)-Catechin + NADP+ + H2O (R06532, EC 1.17.1.3)
  Leucodelphinidin + NADPH + H+ <=> (+)-Gallocatechin + NADP+ + H2O (R06533, EC 1.17.1.3)
  (-)-Epiafzelechin + 2 NADP+ <=> Pelargonidin + 2 NADPH + H+ (R06541, EC 1.3.1.77)
  (-)-Epicatechin + 2 NADP+ <=> Cyanidin + 2 NADPH + H+ (R06542, EC 1.3.1.77)
  (-)-Epigallocatechin + 2 NADP+ <=> Delphinidin + 2 NADPH + H+ (R06543, EC 1.3.1.77)
  2'-Hydroxyformononetin + NADPH + H+ <=> (-)-Vestitone + NADP+ (R06562, EC 1.3.1.45)
  2'-Hydroxybiochanin A + NADPH + H+ <=> Ferreirin + NADP+ (R06563, EC 1.3.1.45)
  p-Coumaroyl-CoA + 3 Malonyl-CoA + NADPH + H+ <=> Isoliquiritigenin + 4 CoA + 3 CO2 + NADP+ + H2O (R06568, EC 2.3.1.170)
  5-Hydroxyferuloyl-CoA + NADPH + H+ <=> 5-Hydroxyconiferaldehyde + CoA + NADP+ (R06569, EC 1.2.1.44)
  5-Hydroxyconiferaldehyde + NADPH + H+ <=> 5-Hydroxyconiferyl alcohol + NADP+ (R06570, EC 1.1.1.195)
  Caffeic aldehyde + NADPH + H+ <=> Caffeyl alcohol + NADP+ (R06571, EC 1.1.1.195)
  Coniferyl aldehyde + NADPH + H+ + Oxygen <=> 5-Hydroxyconiferaldehyde + NADP+ + H2O (R06572, EC 1.14.13.-)
  Coniferyl alcohol + NADPH + H+ + Oxygen <=> 5-Hydroxyconiferyl alcohol + NADP+ + H2O (R06573, EC 1.14.13.-)
  Naringenin + NADPH + H+ <=> Apiforol + NADP+ (R06610, EC 1.1.1.234)
  5,10-Methylenetetrahydrofolate + dUMP + NADPH + H+ <=> Tetrahydrofolate + dTMP + NADP+ (R06613, EC 2.1.1.148)
  cis-3,4-Leucopelargonidin + NADPH + H+ <=> Afzelechin + NADP+ + H2O (R06615, EC 1.17.1.3)
  NADPH + 2-Hydroxycyclohexan-1-one + H+ + Oxygen <=> NADP+ + 1-Oxa-2-oxo-3-hydroxycycloheptane + H2O (R06622, EC 1.14.13.22)
  dTDP-L-4-oxovancosamine + NADPH + H+ <=> dTDP-L-epivancosamine + NADP+ (R06629)
  18-Carbamoyl-3,5,7,9,11,13,15,17-octaoxooctadecanoyl-[acp] + NADPH + H+ <=> C-9 Reduced nonaketamide + NADP+ (R06642, EC 1.1.1.-)
  Auraviketone + NADPH + H+ <=> Auramycinone + NADP+ (R06677, EC 1.1.1.362)
  Aklaviketone + NADPH + H+ <=> Aklavinone + NADP+ (R06682, EC 1.1.1.362)
  Aklavinone + NADPH + H+ + Oxygen <=> epsilon-Rhodomycinone + NADP+ + H2O (R06683, EC 1.14.13.180)
  13-Deoxydaunorubicin + NADPH + H+ + Oxygen <=> 13-Dihydrodaunorubicin + NADP+ + H2O (R06688, EC 1.14.13.181)
  13-Dihydrodaunorubicin + NADPH + H+ + Oxygen <=> Daunorubicin + NADP+ + 2 H2O (R06689, EC 1.14.13.181)
  Daunorubicin + NADPH + H+ + Oxygen <=> Doxorubicin + NADP+ + H2O (R06690, EC 1.14.13.181)
  13-Deoxycarminomycin + NADPH + H+ + Oxygen <=> 13-Dihydrocarminomycin + NADP+ + H2O (R06691, EC 1.14.13.181)
  13-Dihydrocarminomycin + NADPH + H+ + Oxygen <=> Carminomycin + NADP+ + 2 H2O (R06692, EC 1.14.13.181)
  Tetracenomycin A2 + 2 Oxygen + H2O + 2 NADPH + 2 H+ <=> Tetracenomycin C + 2 NADP+ + 2 H2O (R06704, EC 1.14.13.200)
  Tropinone + NADPH + H+ <=> Pseudotropine + NADP+ (R06734, EC 1.1.1.236)
  Apigenin + 2 NADPH + 2 H+ + Oxygen <=> 2-Hydroxy-2,3-dihydrogenistein + 2 NADP+ + H2O (R06792)
  Quinate + NADP+ <=> 3-Dehydroquinate + NADPH + H+ (R06846, EC 1.1.1.282)
  Hydroquinone + NADPH + H+ + Oxygen <=> Benzene-1,2,4-triol + NADP+ + H2O (R06851, EC 1.14.13.-)
  4-Ethylphenol + NADPH + H+ + Oxygen <=> 1-(4'-Hydroxyphenyl)ethanol + NADP+ + H2O (R06890, EC 1.14.13.-)
  4'-Hydroxyacetophenone + NADPH + H+ + Oxygen <=> 4-Hydroxyphenyl acetate + NADP+ + H2O (R06892, EC 1.14.13.84)
  Divinylprotochlorophyllide + NADPH + H+ <=> Protochlorophyllide + NADP+ (R06896, EC 1.3.1.75)
  trans-Hex-2-enoyl-CoA + NADPH + H+ <=> Hexanoyl-CoA + NADP+ (R06985, EC 1.3.1.38, 1.3.1.8)
  Naphthalene + NADPH + Oxygen + H+ <=> (1R,2S)-Naphthalene 1,2-oxide + NADP+ + H2O (R07000, EC 1.14.14.1, 1.14.14.-)
  Naphthalene + NADPH + Oxygen + H+ <=> (1S,2R)-Naphthalene 1,2-oxide + NADP+ + H2O (R07001, EC 1.14.14.1, 1.14.14.-)
  1,2-Dihydronaphthalene-1,2-diol + NADP+ <=> Naphthalene-1,2-diol + NADPH + H+ (R07015, EC 1.3.1.20)
  1,2-Dihydronaphthalene-1,2-diol + NADPH + Oxygen + H+ <=> 1,2-Dihydroxy-3,4-epoxy-1,2,3,4-tetrahydronaphthalene + NADP+ + H2O (R07016)
  2-Naphthol + NADPH + Oxygen + H+ <=> Naphthalene-1,2-diol + NADP+ + H2O (R07020)
  1-Nitronaphthalene + NADPH + Oxygen + H+ <=> 1-Nitronaphthalene-7,8-oxide + NADP+ + H2O (R07021, EC 1.14.14.1, 1.14.14.-)
  1-Nitronaphthalene + NADPH + Oxygen + H+ <=> 1-Nitronaphthalene-5,6-oxide + NADP+ + H2O (R07022, EC 1.14.14.1, 1.14.14.-)
  Arachidonate + Oxygen + NADPH + H+ <=> 14,15-EET + NADP+ + H2O (R07048, EC 1.14.14.1, 1.14.14.-)
  Arachidonate + Oxygen + NADPH + H+ <=> 11,12-EET + NADP+ + H2O (R07050, EC 1.14.14.1, 1.14.14.-)
  Arachidonate + Oxygen + NADPH + H+ <=> 8,9-EET + NADP+ + H2O (R07051, EC 1.14.14.1, 1.14.14.-)
  Arachidonate + Oxygen + NADPH + H+ <=> 5,6-EET + NADP+ + H2O (R07052, EC 1.14.14.1, 1.14.14.-)
  Arachidonate + Oxygen + NADPH + H+ <=> 16(R)-HETE + NADP+ + H2O (R07054, EC 1.14.14.1)
  Linoleate + Oxygen + NADPH + H+ <=> 9(10)-EpOME + NADP+ + H2O (R07055, EC 1.14.14.1, 1.14.14.-)
  Linoleate + Oxygen + NADPH + H+ <=> 12(13)-EpOME + NADP+ + H2O (R07056, EC 1.14.14.1, 1.14.14.-)
  GDP-4-keto-6-L-deoxygalactose + NADPH + H+ <=> GDP-L-fucose + NADP+ (R07060, EC 1.1.1.271)
  Bromobenzene + NADPH + Oxygen + H+ <=> Bromobenzene-3,4-oxide + NADP+ + H2O (R07066, EC 1.14.14.-)
  Bromobenzene + NADPH + Oxygen + H+ <=> Bromobenzene-2,3-oxide + NADP+ + H2O (R07068, EC 1.14.14.-)
  4-Bromophenol + NADPH + Oxygen + H+ <=> 4-Bromophenol-2,3-epoxide + NADP+ + H2O (R07075, EC 1.14.14.-)
  Benzo[a]pyrene + NADPH + Oxygen + H+ <=> Benzo[a]pyrene-9,10-oxide + NADP+ + H2O (R07079, EC 1.14.14.1, 1.14.14.-)
  Benzo[a]pyrene + NADPH + Oxygen + H+ <=> Benzo[a]pyrene-7,8-oxide + NADP+ + H2O (R07080, EC 1.14.14.1, 1.14.14.-)
  Benzo[a]pyrene + NADPH + Oxygen + H+ <=> Benzo[a]pyrene-4,5-oxide + NADP+ + H2O (R07081, EC 1.14.14.1, 1.14.14.-)
  Benzo[a]pyrene-7,8-dihydrodiol + NADPH + Oxygen + H+ <=> Benzo[a]pyrene-7,8-dihydrodiol-9,10-oxide + NADP+ + H2O (R07085, EC 1.14.14.1, 1.14.14.-)
  9-Hydroxybenzo[a]pyrene + NADPH + Oxygen + H+ <=> 9-Hydroxybenzo[a]pyrene-4,5-oxide + NADP+ + H2O (R07087, EC 1.14.14.1, 1.14.14.-)
  1,1-Dichloroethylene + NADPH + Oxygen + H+ <=> 2,2-Dichloroacetaldehyde + NADP+ + H2O (R07088, EC 1.14.14.-)
  1,1-Dichloroethylene + NADPH + Oxygen + H+ <=> 1,1-Dichloroethylene epoxide + NADP+ + H2O (R07089, EC 1.14.14.-)
  1,1-Dichloroethylene + NADPH + Oxygen + H+ <=> Chloroacetyl chloride + NADP+ + H2O (R07090, EC 1.14.14.-)
  Trichloroethene + NADPH + Oxygen + H+ <=> TCE epoxide + NADP+ + H2O (R07098, EC 1.14.13.25, 1.14.14.1)
  Trichloroethene + NADPH + Oxygen + H+ <=> Chloral + NADP+ + H2O (R07099, EC 1.14.14.1, 1.14.14.-)
  Trichloroethanol + 2 NADPH + 2 Oxygen + 2 H+ <=> Trichloroacetate + 2 NADP+ + 3 H2O (R07107, EC 1.14.14.-)
  1,2-Dibromoethane + NADPH + Oxygen + H+ <=> 2-Bromoacetaldehyde + NADP+ + H2O + Hydrobromic acid (R07112, EC 1.14.14.-)
  (2R)-3-Sulfolactate + NADP+ <=> 3-Sulfopyruvate + NADPH + H+ (R07137, EC 1.1.1.338)
  Isopregnanolone + NADP+ <=> 5alpha-Pregnane-3,20-dione + NADPH + H+ (R07138, EC 1.1.1.278)
  S-(Hydroxymethyl)glutathione + NADP+ <=> S-Formylglutathione + NADPH + H+ (R07140, EC 1.1.1.284)
  2'-Deoxymugineic acid + NADP+ <=> 3''-Deamino-3''-oxonicotianamine + NADPH + H+ (R07142, EC 1.1.1.285)
  D-Arabitol + NADP+ <=> D-Xylulose + NADPH + H+ (R07143, EC 1.1.1.287)
  D-Arabitol + NADP+ <=> D-Ribulose + NADPH + H+ (R07144, EC 1.1.1.287)
  D-Glucose + NADP+ <=> D-Glucono-1,5-lactone + NADPH + H+ (R07147, EC 1.1.1.119, 1.1.1.359)
  3beta-Hydroxy-4beta-methyl-5alpha-cholest-7-ene-4alpha-carboxylate + NADP+ <=> 4alpha-Methyl-5alpha-cholest-7-en-3-one + CO2 + NADPH + H+ (R07149, EC 1.1.1.170)
  dTDP-galactose + 2 NADP+ + H2O <=> dTDP-D-galacturonate + 2 NADPH + 2 H+ (R07150, EC 1.1.1.186)
  Acyl-CoA + NADP+ <=> trans-2,3-Dehydroacyl-CoA + NADPH + H+ (R07162, EC 1.3.1.38)
  L-Aspartate + H2O + NADP+ <=> Oxaloacetate + Ammonia + NADPH + H+ (R07165, EC 1.4.1.21)
  (R)-Canadine + 2 NADP+ <=> Berberine + 2 NADPH + 2 H+ (R07169, EC 1.5.1.31)
  NADPH + H+ + Oxygen <=> NADP+ + Hydrogen peroxide (R07172, EC 1.6.3.1)
  2 CoA + NADP+ <=> CoA-disulfide + NADPH + H+ (R07175, EC 1.8.1.14)
  Hydrogen + NADP+ <=> NADPH + H+ (R07181, EC 1.12.1.3, 1.12.1.5)
  2,3,5,6-Tetrachlorophenol + NADPH + H+ + Oxygen <=> Tetrachlorohydroquinone + NADP+ + H2O (R07191, EC 1.14.13.50)
  Ketosteroid + NADPH + H+ + Oxygen <=> Steroid ester + NADP+ + H2O (R07192, EC 1.14.13.54)
  Ketosteroid + NADPH + H+ + Oxygen <=> Steroid lactone + NADP+ + H2O (R07193, EC 1.14.13.54)
  Phenylacetone + NADPH + H+ + Oxygen <=> Benzyl acetate + NADP+ + H2O (R07201, EC 1.14.13.92)
